Organisms with evidence: Rhodovulum sulfidophilum, Thiocapsa roseopersicina M11
Source: MetaCyc

Reactions in order:
1. H2O [out] + dimethyl sulfide [out] + 2 oxidized cytochrome c2 => dimethyl sulfoxide [out] + 2 H+ [out] + 2 reduced cytochrome c2 (EC 1.8.2.4)
   enzyme: dimethylsulfide dehydrogenase [Rhodovulum sulfidophilum], encoded by ddhA (Q8GPG4) + ddhB (Q8GPG3) + ddhC (Q8GPG1); cofactors: bis(guanylyl molybdopterin) cofactor, a [4Fe-4S] iron-sulfur cluster

Genes (3): ddhA, ddhB, ddhC

This is the pathway dimethylsulfide to cytochrome c2 electron transfer

Identifier: PWY-6057
Synonyms: DMS degradation; dimethylsulfide degradation III (oxidation); dimethyl sulfide degradation III (oxidation)
Pathway class: Dimethylsulfide Degradation; Electron Transfer Chains
Expected taxonomic range: Bacteria
References: PMID 16535680, 8706745, 10460885, 2930168, 16347732, 12067345, 15181109, 17322322, 3767349, 11073950, 8074524, 1872604, 8285684, 16347425

Summary:
General Background

dimethyl sulfide (DMS) is a major contributor to the total sulfur emissions to the atmosphere from land and the ocean. In marine, estuarine, and salt marsh systems, the main source of DMS is the degradation of dimethylsulfoniopropanoate (DMSP), an osmolyte of many marine algae and certain plants [PMID 15181109]. DMSP is readily degraded in a variety of biological systems, including bacterial cultures, salt marsh sediments, and seawater samples containing algae and zooplankton [PMID 16347732]. There are two main routes for DMSP degradation, leading to formation of either dimethyl sulfide or 3-(methylthio)propanoate. Other sources for DMS include the reduction of dimethyl sulfoxide and the degradation of sulfur-containing amino acids.

dimethyl sulfide, which is very volatile, is exchanged freely between the ocean and the atmosphere, and is considered the main natural source of sulfur to the atmosphere. Once in the troposphere, DMS is oxidized to sulfuric and methanesulfonic acids, which attract water and promote cloud formation and thus influence the climate [Charlson87]. However, up to 90% of the DMS in the ocean is degraded biologically [Kiene90].

DMS is toxic, and attempts to isolate in pure culture DMS-degrading organisms that can use it as the sole carbon and energy source have been often unsuccessful due to this toxicity. However, several organisms capable of degerading DMS have been isolated over the years. Aerobic bacterial DMS oxidation has been demonstrated in organisms from a few taxonomic domains, including Thiobacillus sp. strain MS1 [Sivela80], Thiobacillus thioparus TK-m [PMID 2930168], Thiobacillus thioparus T5 [PMID 1872604, 8285684], Hyphomicrobium sp. S [DeBont81], Hyphomicrobium sp. EG [PMID 3767349] and Methylophaga thiooxydans[PMID 16535680, 17322322]. Anaerobic degradation of DMS has been documented by methanogens [PMID 11073950] (see methanogenesis from dimethylsulfide) and by sulfate-reducing bacteria [PMID 8074524].

About This Pathway

Some purple phototrophic bacteria, such as the non sulfur bacterium Rhodovulum sulfidophilum and the sulfur bacterium Thiocapsa roseopersicina M11, can grow photoautotrophically with dimethyl sulfide (DMS) as the sole electron donor [PMID 16347425, 10460885].

During this process, dimethylsulfide dehydrogenase catalyzes the oxidation of DMS to dimethyl sulfoxide (DMSO) in the periplasm, transferring the electrons to an oxidized cytochrome c2, which transfers them to the bacteriochlorophyll special pair (P870+) of the photochemical reaction center (RC) [PMID 12067345]. The enzyme has been purified from Rhodovulum sulfidophilum and found to be a heterotrimeric complex [PMID 8706745, 12067345]. The large subunit, which belongs to the DMSO reductase family, binds a guanylyl molybdenum cofactor cofator.

In Thiocapsa roseopersicina M11 no DMS oxidation occurs under anoxic/light conditions [PMID 10460885].
